CHD7 (Homo sapiens): relations recorded in Comparative Toxicogenomics Database
This database curates links between chemicals and genes. Its gene-to-gene pairs are inferred by rule, often only because both genes are linked to the same chemical, so the cited papers may not show a direct effect.

CHD7 is affected by (-)-epigallocatechin 3-gallate [PMID 22079256]; 17beta-estradiol [PMID 31614463]; 17beta-hydroxy-5alpha-androstan-3-one [PMID 29581250]; 4,4'-sulfonyldiphenol [PMID 31601247]; BKM120 [PMID 36139627]; CGP 52608 [PMID 28238834]; Delta(9)-tetrahydrocannabinol [PMID 29691375]; FR900359 [PMID 37730182]; N(alpha)-methyl-L-tryptophan [PMID 31054353]; acrolein [PMID 32699268]; alpha-pinene [PMID 32699268]; aristolochic acid A [PMID 33212167]; benzo[a]pyrene [PMID 20064835, 27901495]; benzo[a]pyrene diol epoxide I [PMID 19150397, 26238291]; bisphenol A [PMID 31601247]; caffeine [PMID 35688186]; cisplatin [PMID 27392435, 27594783]; coumarin [PMID 35688186]; dicrotophos [PMID 28302478]; doxorubicin [PMID 29803840]; ethyl methanesulfonate [PMID 23649840]; formaldehyde [PMID 20655997]; fulvestrant [PMID 31601247]; lead diacetate [PMID 22839698]; lead(0) [PMID 19921347, 28903495, 37386098].
CHD7 is affected by leflunomide [PMID 28988120]; methyl methanesulfonate [PMID 23649840]; ozone [PMID 32699268]; paracetamol [PMID 21420995]; potassium chromate [PMID 22079256]; quercetin [PMID 35688186]; sotorasib [PMID 36139627]; sunitinib [PMID 31533062]; trametinib [PMID 36139627]; tunicamycin [PMID 22378314]; valproic acid [PMID 29154799]; volatile organic compound [PMID 32699268]; zinc protoporphyrin [PMID 22839698].
CHD7 is in a complex with RORA.